Relations of Homo sapiens PPP1CB in Comparative Toxicogenomics Database, through Pathway Commons
Pathway Commons computed the links between genes from records about chemicals. Many just mean that two genes share a chemical or a treatment in the cited papers.

PPP1CB has its expression controlled by FGF2 [PMID 37664457]; INS [PMID 28628672].
PPP1CB has its state changed by OGA.
PPP1CB is affected by 3-isobutyl-1-methyl-7H-xanthine [PMID 28628672]; Arsenic Trioxide [PMID 12852829, 19364129, 25419056]; Bisphenol B [PMID 34186270]; Delta(9)-tetrahydrocannabinol [PMID 18163980]; FR900359 [PMID 37730182]; Gold [PMID 25523186]; Resveratrol [PMID 23557933]; all-trans-retinoic acid [PMID 15498508]; aristolochic acid A [PMID 33212167]; benzene [PMID 15929907, 19162166]; benzo[a]pyrene [PMID 26238291]; benzo[a]pyrene diol epoxide I [PMID 26238291]; bisphenol A [PMID 28628672, 37567409]; bisphenol F [PMID 34186270]; cadmium atom [PMID 35301059]; cadmium dichloride [PMID 26472689]; caffeine [PMID 35688186]; calcitriol [PMID 21592394]; cannabidiol [PMID 31801206]; carbamazepine [PMID 24752500]; copper(II) sulfate [PMID 19549813]; cyclosporin A [PMID 27989131]; deguelin [PMID 33512557]; dexamethasone [PMID 28628672]; diclofenac [PMID 24752500].
PPP1CB is affected by dicrotophos [PMID 28302478]; diethylstilbestrol [PMID 36621641]; doxorubicin [PMID 29803840]; enzyme inhibitor [PMID 23301498]; ethanol [PMID 28986285]; formaldehyde [PMID 23649840]; hydrogen peroxide [PMID 20044591]; indometacin [PMID 28628672]; ivermectin [PMID 32959892]; methyl methanesulfonate [PMID 23649840]; methylmercury chloride [PMID 28001369]; oxybenzone [PMID 36581016]; piroxicam [PMID 21858171]; pyrimidifen [PMID 33512557]; ribonucleotide; rotenone [PMID 33512557]; sodium arsenite [PMID 12016162, 19072884]; sodium dodecyl sulfate [PMID 21469165]; tamibarotene [PMID 15498508]; tebufenpyrad [PMID 33512557]; tert-butyl hydroperoxide [PMID 15336504]; testosterone [PMID 21592394]; valproic acid [PMID 25979313, 29154799, 29501571].